vestitol and sativan biosynthesis

Organisms with evidence: Lotus japonicus
Source: MetaCyc

Steps:
1. H+ + (-)-medicarpin + NADPH => (-)-vestitol + NADP+ (EC 1.3.1.-; RXN-8936)
   enzyme: pterocarpan reductase, gene not recorded
   enzyme: pterocarpan reductase [Lotus japonicus], encoded by PTR1, PTR2
2. S-adenosyl-L-methionine + (-)-vestitol => H+ + (-)-sativan + S-adenosyl-L-homocysteine (EC 2.1.1.-; RXN-8937)
   no enzyme is linked to this step in the database

Genes (2): PTR1, PTR2

Identifier: PWY-5729
Pathway class: Isoflavonoid Biosynthesis
Linked pathways: (-)-medicarpin -> (-)-medicarpin biosynthesis
Expected taxonomic range: Embryophyta
Expected taxonomic range: Embryophyta
